Relations of Homo sapiens NUDT9P1 in Comparative Toxicogenomics Database, through Pathway Commons
This database curates links between chemicals and genes. Its gene-to-gene pairs are inferred by rule, often only because both genes are linked to the same chemical, so the cited papers may not show a direct effect.

NUDT9P1 is affected by CGP 52608 [PMID 28238834]; S-(1,2-dichlorovinyl)-L-cysteine [PMID 35811015]; aflatoxin B1 [PMID 27153756]; aldehyde [PMID 25014914]; benzo[a]pyrene [PMID 27901495]; butanal [PMID 26079696]; lipopolysaccharide [PMID 35811015]; pentanal [PMID 26079696]; propanal [PMID 26079696]; silicon dioxide [PMID 25895662].
NUDT9P1 is in a complex with RORA.